tFNAs improve hUMSC chondrogenic potential through the regulation of the PI3K/AKT pathway
Tetrahedral framework nucleic acids enhance the chondrogenic potential of human umbilical cord mesenchymal stem cells via the PI3K/AKT axis. Liwei Fu, et al. Regen Biomater. 2023;10(NA):rbad085. PMC10560454, F1

Text mining of the figure suggests these Homo sapiens genes: MTOR, RHOA, ACAN, COL2A1, SOX9
